MNXR109579: R05431

Reaction: 2 NADH (MNXM10) + 2 indan-1-one (MNXM1480) + O2 (MNXM735438) = 2 3-Hydroxy-1-indanone (MNXM6800) + 2 NAD(+) (MNXM8)
Not balanced or not checked.
Compounds:
- NADH (MNXM10; chebi:57945), C21H27N7O14P2, charge -2, SMILES NC(=O)C1=CN([C@@H]2O[C@H](COP(=O)([O-])OP(=O)([O-])OC[C@H]3O[C@@H](N4C=NC5=C4N=CN=C5N)[C@H](O)[C@@H]3O)[C@@H](O)[C@H]2O)C=CC1
- indan-1-one (MNXM1480; chebi:17404), C9H8O, charge 0, SMILES O=C1CCC2=CC=CC=C12
- O2 (MNXM735438; chebi:15379), O2, charge 0, SMILES O=O
- 3-Hydroxy-1-indanone (MNXM6800; keggC:C07720), C9H8O2, charge 0, SMILES O=C1CC(O)C2=CC=CC=C12
- NAD(+) (MNXM8; chebi:57540), C21H26N7O14P2, charge -1, SMILES NC(=O)C1=CC=C[N+]([C@@H]2O[C@H](COP(=O)([O-])OP(=O)([O-])OC[C@H]3O[C@@H](N4C=NC5=C4N=CN=C5N)[C@H](O)[C@@H]3O)[C@@H](O)[C@H]2O)=C1
EC numbers: 1.14.12.-

The same reaction in each source database:
- KEGG R05431: 2 Indanone + Oxygen + 2 NADH + 2 H+ <=> 2 3-Hydroxy-1-indanone + 2 NAD+
- ModelSEED rxn03731 (R05431): 2 NADH + O2 + 2 Indanone = 2 NAD + 2 H+ + 2 3-Hydroxy-1-indanone
